Pathway: peptidoglycan biosynthesis
Organism: Pseudomonas aeruginosa (strain ATCC 15692 / DSM 22644 / CIP 104116 / JCM 14847 / LMG 12228 / 1C / PRS 101 / PAO1)

Class: Cell wall biogenesis

Member: Alanine racemase, biosynthetic, gene alr (PA4930), UniProt Q9HUN4, EC 5.1.1.1
  L-alanine = D-alanine [RHEA:20249] PMID:10977898
  Cofactors: pyridoxal 5'-phosphate
Member: D-alanine--D-alanine ligase A, gene ddlA (PA4201), UniProt Q9HWI0, EC 6.3.2.4
  2 D-alanine + ATP = D-alanyl-D-alanine + ADP + phosphate + H(+) [RHEA:11224]
  Cofactors: Mg(2+), Mn(2+)
  Location: Cytoplasm
  Function: Cell wall formation.
  Evidence for the pathway: by sequence model
Member: D-alanine--D-alanine ligase B, gene ddlB (PA4410), UniProt Q9LCT6, EC 6.3.2.4
  2 D-alanine + ATP = D-alanyl-D-alanine + ADP + phosphate + H(+) [RHEA:11224]
  Cofactors: Mg(2+), Mn(2+)
  Location: Cytoplasm
  Evidence for the pathway: by sequence model
Member: Peptidoglycan D,D-transpeptidase FtsI, gene ftsI (PA4418), UniProt G3XD46, EC 3.4.16.4
  Preferential cleavage: (Ac)2-L-Lys-D-Ala-|-D-Ala. Also transpeptidation of peptidyl-alanyl moieties that are N-acyl substituents of D-alanine.
  Location: Cell inner membrane; Single-pass membrane protein
  Function: Catalyzes cross-linking of the peptidoglycan cell wall at the division septum (By similarity). Binds penicillin (PubMed:20580675).
  Evidence for the pathway: by sequence model
Member: Phospho-N-acetylmuramoyl-pentapeptide-transferase, gene mraY (PA4415), UniProt Q9HVZ8, EC 2.7.8.13
  UDP-N-acetyl-alpha-D-muramoyl-L-alanyl-gamma-D-glutamyl-meso-2,6-diaminopimeloyl-D-alanyl-D-alanine + di-trans,octa-cis-undecaprenyl phosphate = di-trans,octa-cis-undecaprenyl diphospho-N-acetyl-alpha-D-muramoyl-L-alanyl-D-glutamyl-meso-2,6-diaminopimeloyl-D-alanyl-D-alanine + UMP [RHEA:28386]
  Cofactors: Mg(2+)
  Location: Cell inner membrane; Multi-pass membrane protein
  Evidence for the pathway: by sequence model
Member: Penicillin-binding protein 1A, gene mrcA (PA5045), UniProt Q07806, EC 2.4.99.28, 3.4.16.4
  [GlcNAc-(1->4)-Mur2Ac(oyl-L-Ala-gamma-D-Glu-L-Lys-D-Ala-D-Ala)](n)-di-trans,octa-cis-undecaprenyl diphosphate + beta-D-GlcNAc-(1->4)-Mur2Ac(oyl-L-Ala-gamma-D-Glu-L-Lys-D-Ala-D-Ala)-di-trans,octa-cis-undecaprenyl diphosphate = [GlcNAc-(1->4)-Mur2Ac(oyl-L-Ala-gamma-D-Glu-L-Lys-D-Ala-D-Ala)](n+1)-di-trans,octa-cis-undecaprenyl diphosphate + di-trans,octa-cis-undecaprenyl diphosphate + H(+) [RHEA:23708]
  Preferential cleavage: (Ac)2-L-Lys-D-Ala-|-D-Ala. Also transpeptidation of peptidyl-alanyl moieties that are N-acyl substituents of D-alanine.
  Location: Cell inner membrane; Single-pass type II membrane protein
  Function: Cell wall formation. Synthesis of cross-linked peptidoglycan from the lipid intermediates. The enzyme has a penicillin-insensitive transglycosylase N-terminal domain (formation of linear glycan strands) and a penicillin-sensitive transpeptidase C-terminal domain (cross-linking of the peptide subunits).
Member: Biosynthetic peptidoglycan transglycosylase, gene mtgA (PA0378), UniProt Q9I6B7, EC 2.4.99.28
  [GlcNAc-(1->4)-Mur2Ac(oyl-L-Ala-gamma-D-Glu-L-Lys-D-Ala-D-Ala)](n)-di-trans,octa-cis-undecaprenyl diphosphate + beta-D-GlcNAc-(1->4)-Mur2Ac(oyl-L-Ala-gamma-D-Glu-L-Lys-D-Ala-D-Ala)-di-trans,octa-cis-undecaprenyl diphosphate = [GlcNAc-(1->4)-Mur2Ac(oyl-L-Ala-gamma-D-Glu-L-Lys-D-Ala-D-Ala)](n+1)-di-trans,octa-cis-undecaprenyl diphosphate + di-trans,octa-cis-undecaprenyl diphosphate + H(+) [RHEA:23708]
  Location: Cell inner membrane; Single-pass membrane protein
  Evidence for the pathway: by sequence model
Member: UDP-N-acetylglucosamine 1-carboxyvinyltransferase, gene murA (PA4450), UniProt Q9HVW7, EC 2.5.1.7
  phosphoenolpyruvate + UDP-N-acetyl-alpha-D-glucosamine = UDP-N-acetyl-3-O-(1-carboxyvinyl)-alpha-D-glucosamine + phosphate [RHEA:18681]
  Location: Cytoplasm
  Evidence for the pathway: by sequence model
Member: UDP-N-acetylenolpyruvoylglucosamine reductase, gene murB (PA2977), UniProt Q9HZM7, EC 1.3.1.98
  UDP-N-acetyl-alpha-D-muramate + NADP(+) = UDP-N-acetyl-3-O-(1-carboxyvinyl)-alpha-D-glucosamine + NADPH + H(+) [RHEA:12248]
  Cofactors: FAD
  Location: Cytoplasm
  Function: Cell wall formation.
  Evidence for the pathway: by sequence model
Member: UDP-N-acetylmuramate--L-alanine ligase, gene murC (PA4411), UniProt Q9HW02, EC 6.3.2.8
  UDP-N-acetyl-alpha-D-muramate + L-alanine + ATP = UDP-N-acetyl-alpha-D-muramoyl-L-alanine + ADP + phosphate + H(+) [RHEA:23372]
  Location: Cytoplasm
  Function: Cell wall formation.
  Evidence for the pathway: by sequence model
Member: UDP-N-acetylmuramoylalanine--D-glutamate ligase, gene murD (PA4414), UniProt Q9HVZ9, EC 6.3.2.9
  UDP-N-acetyl-alpha-D-muramoyl-L-alanine + D-glutamate + ATP => UDP-N-acetyl-alpha-D-muramoyl-L-alanyl-D-glutamate + ADP + phosphate + H(+) [RHEA:16429] PMID:11281713
  Location: Cytoplasm
  Function: Involved in cell wall formation. Catalyzes the addition of D-glutamate to the peptidoglycan precursor UDP-N-acetylmuramoyl-L-alanine (UMA).
  Evidence for the pathway: by sequence model
Member: UDP-N-acetylmuramoyl-L-alanyl-D-glutamate--2,6-diaminopimelate ligase, gene murE (PA4417), UniProt Q59650, EC 6.3.2.13
  UDP-N-acetyl-alpha-D-muramoyl-L-alanyl-D-glutamate + meso-2,6-diaminopimelate + ATP = UDP-N-acetyl-alpha-D-muramoyl-L-alanyl-gamma-D-glutamyl-meso-2,6-diaminopimelate + ADP + phosphate + H(+) [RHEA:23676]
  Cofactors: Mg(2+)
  Location: Cytoplasm
  Evidence for the pathway: by sequence model
Member: UDP-N-acetylglucosamine--N-acetylmuramyl-(pentapeptide) pyrophosphoryl-undecaprenol N-acetylglucosamine transferase, gene murG (PA4412), UniProt Q9HW01, EC 2.4.1.227
  di-trans,octa-cis-undecaprenyl diphospho-N-acetyl-alpha-D-muramoyl-L-alanyl-D-glutamyl-meso-2,6-diaminopimeloyl-D-alanyl-D-alanine + UDP-N-acetyl-alpha-D-glucosamine = di-trans,octa-cis-undecaprenyl diphospho-[N-acetyl-alpha-D-glucosaminyl-(1->4)]-N-acetyl-alpha-D-muramoyl-L-alanyl-D-glutamyl-meso-2,6-diaminopimeloyl-D-alanyl-D-alanine + UDP + H(+) [RHEA:31227] PMID:22973843
  Location: Cell inner membrane; Peripheral membrane protein; Cytoplasmic side
  Evidence for the pathway: by sequence model
Member: Glutamate racemase, gene murI (PA4662), UniProt Q9HVD0, EC 5.1.1.3
  L-glutamate = D-glutamate [RHEA:12813]
  Evidence for the pathway: by sequence model
Member: Probable peptidoglycan D,D-transpeptidase PbpC, gene pbpC (PA2272), UniProt Q9I1K1, EC 3.4.16.4
  Preferential cleavage: (Ac)2-L-Lys-D-Ala-|-D-Ala. Also transpeptidation of peptidyl-alanyl moieties that are N-acyl substituents of D-alanine.
  Location: Cell inner membrane; Single-pass membrane protein
  Function: Catalyzes cross-linking of the peptidoglycan cell wall at the division septum (By similarity). Binds penicillin (PubMed:9045804).
  Evidence for the pathway: by sequence model
Member: Peptidoglycan editing factor PgeF, gene pgeF (PA4543), UniProt P33663, EC 3.5.-.-
  Cofactors: Cu(2+), Zn(2+)
  Location: Cytoplasm
  Function: Proofreading amidase that contributes to the maintenance of cell wall composition and integrity (By similarity). It prevents the mis-incorporation of both L-serine and glycine containing precursors into the peptidoglycan (PG) sacculi (By similarity). Acts by hydrolyzing UDP-N-acetylmuramoyl-L-serine (UDP-MurNAc-L-Ser) to release L-serine and UDP-N-acetylmuramoyl-glycine (UDP-MurNAc-Gly) to release glycine, thereby preventing the mis-incorporation of these amino acids into the PG and ensuring that only the correct PG precursor, UDP-MurNAc-L-Ala, is incorporated (By similarity).
  Evidence for the pathway: by similarity
